# Dihydroflavodoxin
KEGG compound C05196

## Reactions
* S-Adenosyl-L-methionine + Dihydroflavodoxin + Protein glycine <=> 5'-Deoxyadenosine + L-Methionine + Flavodoxin semiquinone + Protein glycin-2-yl radical (R04710, EC 1.97.1.4)

## Cross-references
* PubChem: 7601
